PLCD4 (Homo sapiens): relations recorded in Comparative Toxicogenomics Database
This database curates links between chemicals and genes. Its gene-to-gene pairs are inferred by rule, often only because both genes are linked to the same chemical, so the cited papers may not show a direct effect.

PLCD4 has its expression controlled by PPARA [PMID 19710929].
PLCD4 has its state changed by CXCL8 [PMID 25435355, 28238931]; HSPA1A [PMID 25435355, 31730894].
PLCD4 is affected by Aflatoxin B2 alpha [PMID 30157460]; Copper [PMID 30911355]; N(alpha)-methyl-L-tryptophan [PMID 31054353]; N-Nitrosopyrrolidine [PMID 32234424]; Resveratrol [PMID 23557933]; aristolochic acid A [PMID 33212167]; atrazine [PMID 22378314]; benzo[a]pyrene [PMID 25435355, 27901495, 30157460]; bisphenol A [PMID 28505145, 31601247]; butanal [PMID 26079696]; cadmium atom [PMID 35301059]; chelator [PMID 30911355]; dicrotophos [PMID 28302478]; paracetamol [PMID 26690555, 33387578]; pirinixic acid [PMID 19710929]; silicon dioxide [PMID 25895662]; silver molecular entity [PMID 29703973]; zoledronic acid [PMID 24714768].